Kinase or kinase group: AKT group Caeel
Species: Caenorhabditis elegans
Database: Phospho.ELM

Substrates and sites (1):
- mdf-1 (uncharacterized protein): T523 QASESRKRKLTDAPAGDQWRE; T672 FDETMHERTHTFSVLHED; PMID 18309291
